MNXR150207: R08265

Reaction: formaldehyde + Normorphine + Oxidized flavoprotein + H2O = morphine + Reduced flavoprotein + O2
Not balanced or not checked.
Compounds:
- formaldehyde (MNXM1364673; chebi:16842), CH2O, charge 0, SMILES [H]C([H])=O
- Normorphine (MNXM1372136; chebi:7633), C16H17NO3, charge 0, SMILES OC1=CC=C2C[C@H]3NCC[C@]45C2=C1O[C@H]4[C@@H](O)C=C[C@@H]35
- Oxidized flavoprotein (MNXM729105; seedM:cpd12264)
- H2O (WATER; mnx:WATER), H2O, charge 0, SMILES [H]O[H]
- morphine (MNXM169484; chebi:58097), C17H20NO3, charge 1, SMILES C[NH+]1CC[C@]23C4=C5C=CC(O)=C4O[C@H]2[C@@H](O)C=C[C@H]3[C@H]1C5
- Reduced flavoprotein (MNXM728241; seedM:cpd12238)
- O2 (MNXM735438; chebi:15379), O2, charge 0, SMILES O=O
EC numbers: 1.14.14.1 (unspecific monooxygenase)

The same reaction in each source database:
- ModelSEED rxn12032 (R08265): O2 + Morphine + Reduced flavoprotein = H2O + Formaldehyde + Normorphine + Oxidized flavoprotein
